A compound

[Properties]
- Formula: C5H11O4P(C5H8)n

[Reactions]
- UDP-glucose + this compound <=> UDP + Polyprenylphosphate-glucose (R03190, EC 2.4.1.78)

[Classification]
- Lipids > PR  Prenol lipids > PR00 Other Prenol lipids

The compound described above: Polyprenyl phosphate
KEGG compound C01048

[Cross-references]
- PubChem: 4290
- ChEBI: 16460
